2-Methylbenzyl alcohol + NAD+ <=> 2-Methylbenzaldehyde + NADH + H+
KEGG reaction R05348

## Equation
2-Methylbenzyl alcohol + NAD+ <=> 2-Methylbenzaldehyde + NADH + H+

## Compounds
  NAD+ (C00003, C21H28N7O14P2)
  NADH (C00004, C21H29N7O14P2)
  H+ (C00080, H)
  2-Methylbenzyl alcohol (C07213, C8H10O)
  2-Methylbenzaldehyde (C07214, C8H8O)

## Substrate-product pairs
  NAD+ / NADH (RC00001)
  2-Methylbenzyl alcohol / 2-Methylbenzaldehyde (RC00116)

## Pathways
  Xylene degradation (map00622)
  Metabolic pathways (map01100)
  Microbial metabolism in diverse environments (map01120)
  Degradation of aromatic compounds (map01220)

## Modules
  Xylene degradation, xylene => methylbenzoate (M00537)

## Enzymes
  aryl-alcohol dehydrogenase (EC 1.1.1.90)

## Orthologs
  aryl-alcohol dehydrogenase (K00055)
